Acetylcysteine
Spodoptera litura, Comparative Toxicogenomics Database, MeSH D000111

Interactions in context:
- Acetylcysteine inhibits the reaction [Chlorpyrifos results in increased expression of GSTE1 mRNA] (PMID 29749087)
- Acetylcysteine inhibits the reaction [indole-3-carbinol results in increased expression of GSTE1 mRNA] (PMID 29749087)
